# The Phagocyte (gp91phox) NADPH Oxidase Family (TC 5.B.1)

Transporter Classification Database family. Class 5: Transmembrane Electron Carriers; subclass 5.B: Transmembrane 1-electron transfer carriers. Superfamily: Calmodulin/Calcineurin/KChIP (CaCa) Superfamily. 37 transport systems.

5.B.1.1.1  The gp91phox/p22phox NADPH oxidase-associated, cytochrome b558, Nox2. TMS2 is important for stability and electron transfer (Picciocchi et al., 2011). The integral membrane flavocytochrome of Nox 2 transfers an electron from intracellular NADPH to extracellular O2, generating superoxide anion, O2- (Fisher 2009).
Example: gp91phox (β-chain) of Homo sapiens (Nox2) (P04839) p22phox (α-chain) of Homo sapiens (P13498) [Animals]
Substrates: electron
Proteins: CYBB (P04839) - NADPH oxidase 2 - Homo sapiens (Human) - 5 TMS - Membrane / Multi-pass membrane protein; CYBA (P13498) - Cytochrome b-245 light chain - Homo sapiens (Human) - 4 TMS - Membrane
Structures: 3A1F, 1WLP
OMIM: 300481, 306400
PMIDs: 2425263, 12139950, 14702039, 15489334, 3600768, 9790760, 3600769, 10578014, 19159218, 2556453, 1710153, 8101486, 7927345, 8182143, 8916969, 9111587, 9585602, 9856476, 9794433, 9667376, 10089913, 9888386, 10914676, 11462241, 11997083, 15338276, 3368442, 15616553, 2243141, 2469497, 12716910, 15585859, 15561711, 15824103, 15927447, 19948736, 1415254, 1763037, 8168815, 7964505, 10910929, 10759707, 18422995, 19388116
Pfam: PF08022, PF01794, PF08030, PF05038

5.B.1.1.2  Nucleus/kidney/muscle/endothelial cell superoxide-generating NADPH oxidase (Nox4) (may regulate gene expression) (Cheng et al., 2001; Kuroda et al., 2005). Integrated analyses of heterodimerization, trafficking and catalytic activity have identified determinants for the NOX4-p22phox interaction such as heme incorporation into NOX4 and hot spot residues in TMSs 1 and 4 in p22phox; their effects on NOX4 maturation and ROS generation have been analyzed (O'Neill et al. 2018). The topology has been determined using a novel method that shows 6 TMSs with N- and C-termini facing the cytosol (Rousset et al. 2019).
Example: Kidney superoxide-generating NADPH oxidase of Homo sapiens [Animals and slime molds]
Substrates: electron
Protein: NOX4 (Q9NPH5) - NADPH oxidase 4 - Homo sapiens (Human) - 5 TMS - Endoplasmic reticulum membrane / Multi-pass membrane protein
OMIM: 605261
PMIDs: 10869423, 11376945, 11032835, 15210697, 15721269, 14702039, 16554811, 15489334, 15155719, 15356101, 14966267, 15572675, 16230378, 16179589, 16324151, 15927447, 16019190
Pfam: PF08022, PF01794, PF08030

5.B.1.1.3  Multiple tissue mitogenic oxidase, subunit 65 (Mox1 or Nox1) (alternative splicing yields a 191 aa protein with H+ channel activity) (Bánfi et al., 2000; Suh et al., 1999). Structural information elucidate the role of NOX1 in the epithelial generation of ROS (Liu et al. 2023).
Example: Mitogenic oxidase (Nox1) of Homo sapiens [Animals and slime molds]
Substrates: electron
Protein: NOX1 (Q9Y5S8) - NADPH oxidase 1 - Homo sapiens (Human) - 6 TMS - Membrane / Multi-pass membrane protein
OMIM: 300225
PMIDs: 10485709, 10615049, 14702039, 15772651, 15489334, 14617635, 16329988, 16636067
Pfam: PF08022, PF01794, PF08030

5.B.1.1.4  Mitogenic NADPH oxidase 3, Nox3 of 568 aas and probably 6 or 7 TMSs (Cheng et al., 2001). Critical for formation of otoconia, mineral crystals in the inner ear; mutants are defective for motion and gravity sensing (Paffenholz et al., 2004). NOX transmembrane electron transfer is governed by a subtly balanced, self-adjusting charge distribution (Etcheverry et al. 2025). NADPH oxidases (NOX) form a family of transmembrane enzymes that catalyze the formation of reactive oxygen species. These are produced by a chain of electron transfers (ET), shuttling electrons from one side of the membrane to the other, using one flavin and two heme cofactors as redox mediators. The effect of membrane charge density on interheme electron transfer has been studied (Etcheverry et al. 2025).
Example: Nox3 of Homo sapiens (Q9HBY0) [Animals]
Substrates: electron
Protein: NOX3 (Q9HBY0) - NADPH oxidase 3 - Homo sapiens (Human) - 5 TMS - Membrane / Multi-pass membrane protein
OMIM: 607105
PMIDs: 11376945, 14574404, 10974555, 15181005, 15824103
Pfam: PF08022, PF01794, PF08030

5.B.1.1.5  NADPH oxidase 5 (Nox5) of 765 aas and 6 TMSs (Cheng et al., 2001). It is found in the ER and peri-nuclear regions, but upon activation, migrates to the plasma membrane. It's properties and involvment in human pathophysiology have been reviewed (Touyz et al. 2019).
Example: Nox5 of Homo sapiens (Q96PH1) [Animals]
Substrates: electron
Protein: NOX5 (Q96PH1) - NADPH oxidase 5 - Homo sapiens (Human) - 7 TMS - Membrane / Multi-pass membrane protein
Structures: 6SZ5
OMIM: 606572
PMIDs: 11483596, 14702039, 15994299, 11376945, 12686516, 14982937, 16179589, 16339585
Pfam: PF08022, PF01794, PF08030

5.B.1.1.6  Thyroid NADPH oxidase/peroxidase 1 (Dual oxidase 1; Duox1) with two EF band domains, responsive to Ca2+ regulation (De Deken et al., 2000; Edens et al., 2001). Duox enzyme activities in epithelia are inhibited by compounds that block Hv1, but inhibition occurs through Hv1-independent mechanisms, supporting the idea that Hv1 is not required for Duox activity (Gattas et al. 2019).
Example: Duox1 of Homo sapiens (Q9NRD9) [Animals]
Substrates: electron
Protein: DUOX1 (Q9NRD9) - Dual oxidase 1 - Homo sapiens (Human) - 6 TMS - Apical cell membrane / Multi-pass membrane protein
OMIM: 606758
PMIDs: 10806195, 11514595, 14702039, 16572171, 15489334, 11822874, 12824283, 15210697, 16111680, 15561711, 15972824
Pfam: PF03098, PF00036, PF08022, PF01794, PF08030

5.B.1.1.7  Thyroid NADPH oxidase/peroxidase 2 (Dual oxidase 2; Duox2) with two EF band domains, responsive to Ca2+ regulation (De Deken et al., 2000; Edens et al., 2001). Duox enzyme activities in epithelia are inhibited by compounds that block Hv1, but inhibition occurs through Hv1-independent mechanisms, supporting the idea that Hv1 is not required for Duox activity (Gattas et al. 2019).
Example: Duox2 of Homo sapiens (Q9NRD8) [Animals]
Substrates: electron
Protein: DUOX2 (Q9NRD8) - Dual oxidase 2 - Homo sapiens (Human) - 6 TMS - Apical cell membrane / Multi-pass membrane protein
OMIM: 606759, 607200
PMIDs: 10806195, 11514595, 16572171, 10601291, 11822874, 12110737, 12824283, 15210697, 15591162, 15561711, 15972824, 16134168, 16322276
Pfam: PF03098, PF00036, PF08022, PF01794, PF08030

5.B.1.1.8  Respiratory burst oxidase proteins A-F
Example: Respiratory burst oxidase A of Arabidopsis thaliana [Plants]
Substrates: electron
Protein: RBOHA (O81209) - Respiratory burst oxidase homolog protein A - Arabidopsis thaliana (Mouse-ear cress) - 5 TMS - Membrane / Multi-pass membrane protein
PMIDs: 9628030, 11130714, 14593172, 16760484
Pfam: PF08022, PF01794, PF08030, PF08414

5.B.1.1.9  Respiratory burst oxidase homologue F, RBOHF, of 944 aas and 6 TMSs. Calcium-dependent NADPH oxidase that generates superoxide. Generates reactive oxygen species (ROS) during incompatible interactions with pathogens and is important in the regulation of the hypersensitive response (HR). Involved in abscisic acid-induced stomatal closing and in UV-B and abscisic acid ROS-dependent signaling (Song et al. 2006; Desikan et al. 2006; Kwak et al. 2003).
Example: RBOHF of Arabidopsis thaliana (Mouse-ear cress)
Substrates: electron
Protein: RBOHF (O48538) - Respiratory burst oxidase homolog protein F - Arabidopsis thaliana (Mouse-ear cress) - 6 TMS - Cell membrane / Multi-pass membrane protein

5.B.1.1.10  Two component NADPH oxidase, one designated the heavy chain subunit, CCA70369, of 564 aas and 6 N-terminal TMSs plus 1 or 2 TMSs in the C-terminal domain, and the other designated the cytosolic protein p67phox, CCA67529, of 254 aas and either 0 or 4-5 TMSs (based on 4-5 moderate peaks of hydrophobicity) (Shikata et al. 2019). This latter protein shows limited sequence similarity with the P07213 protein (TC# 3.A.8.1.1) and the corresponding reagion of the homologous Q9MUK5 protein (TC# 3.A.9.1.1).
Example: NADPH oxidase of Serendipita indica
Proteins: CCA70369 - CCA70369.1 probable NADPH oxidase heavy chain subunit - Serendipita indica DSM 11827 - 7 TMS; CCA67529 - CCA67529.1 related to NADPH oxidase cytosolic protein p67phox - Serendipita indica DSM 11827

5.B.1.1.11  NADPH oxidase of 775 aas and 10 - 12 TMSs in a 5-6 TMS plus another 5-6 TMS segment, separated by a hydrophilic domain. Algal NADPH oxidases, which produces superoxide near the cell membrane, can be of two types: one with 5-6 TMSs and another with 10 - 12 TMSs (Shikata et al. 2019).
Example: NADPH oxidase of Galdieria sulphuraria (Red alga)
Substrates: NADPH
Protein: Gasu_17010 (M2Y4Q6) - NADPH oxidase - Galdieria sulphuraria (Red alga) - 11 TMS

5.B.1.1.12  Superoxide-generating NADPH oxidase with three subunits: B of 698 aas and 6 TMSs, Q86GL4; C of 1142 aas and 6 TMSs, Q54F44; and light chain of 118 aas and 3 TMSs, Q867X6 (Peracino et al. 2022). It may function as a ferric iron or ferric chelate reductase (Peracino et al. 2022).
Example: 3 subunit NADPH oxidase of Dictyostelium discoideum
Substrates: NADH
Proteins: noxB (Q86GL4) - Superoxide-generating NADPH oxidase heavy chain subunit B - Dictyostelium discoideum (Social amoeba) - 6 TMS; noxC (Q54F44) - Superoxide-generating NADPH oxidase heavy chain subunit C - Dictyostelium discoideum (Social amoeba) - 6 TMS - Membrane / Multi-pass membrane protein; cybA (Q867X6) - Superoxide-generating NADPH oxidase light chain subunit - Dictyostelium discoideum (Social amoeba) - 3 TMS - Cell membrane

5.B.1.2.1  NADPH oxido-reductase of 450 aas and 7 TMSs. These proteins have been characterized in prokaryotes as well as eukaryotes (Hajjar et al. 2017).
Example: Putative oxido-reductase of Vibrio cholerae [Bacteria]
Substrates: electron
Protein: Q9KN15 - VCA0151 - Vibrio cholerae - 7 TMS - Cell membrane / Multi-pass membrane protein
PMIDs: 10952301
Pfam: PF00970, PF01794, PF00175

5.B.1.2.2  Uncharacterized oxidoreductase of 445 aas and 6 N-terminal TMSs.
Example: Putative oxidoreductase of Streptomyces sp.
Protein: WP_073939179.1 - oxidoreductase - Streptomyces sp. TSRI0107 - 6 TMS

5.B.1.2.3  Ferric reductase like transmembrane component of 220 aas and 6 TMSs.
Example: Ferric reductase of Thermophagus xiamenensis
Protein: SFE84145.1 - Ferric reductase like transmembrane component - Thermophagus xiamenensis - 6 TMS

5.B.1.2.4  Uncharacterized protein of 441 aas and 6 N-terminal TMSs.
Example: UP of Planctomycetes bacterium
Protein: OHB50947.1 - hypothetical protein A2Y10_08285 - Planctomycetes bacterium GWF2_41_51 - 7 TMS

5.B.1.2.5  Uncharacterized protein of 215 aas and 6 TMSs.
Example: UP of Candidatus Curtissbacteria bacterium
Protein: OGD84045.1 - hypothetical protein A2165_01865 - Candidatus Curtissbacteria bacterium RBG_13_40_7 - 6 TMS

5.B.1.2.6  Uncharacterized protein of 205 aas and 6 TMSs.
Example: UP of Candidatus Saccharibacteria bacterium
Protein: OGL35085 - OGL35085.1 hypothetical protein A3F65_01970 - Candidatus Saccharibacteria bacterium RIFCSPHIGHO2_12_FULL_47_16b - 6 TMS

5.B.1.2.7  Uncharacterized protein of 210 aas and 6 TMSs.
Example: UP of Candidatus Nomurabacteria bacterium
Protein: OGI95113.1 - hypothetical protein A2917_01865 - Candidatus Nomurabacteria bacterium RIFCSPLOWO2_01_FULL_42_17 - 6 TMS

5.B.1.2.8  Uncharacterized protein of 222 aas and 6 TMSs.
Example: UP of Alicyclobacillus sendaiensis
Protein: WP_062309738.1 - hypothetical protein - Alicyclobacillus sendaiensis - 6 TMS

5.B.1.2.9  Uncharacterized ferric reductase domain protein transmembrane component of 287 aas and 6 TMSs.
Example: UP of Candidatus Moranbacteria bacterium
Protein: KKT89443.1 - Ferric reductase domain protein transmembrane component domain protein - Candidatus Moranbacteria bacterium GW2011_GWC2_45_10 - 6 TMS

5.B.1.2.11  NADH-cytochrome b5 reductase 3, Cyb5r3, of 301 aas and 1 or 2 TMSs, N-terminal and possibly near the C-terminus of the protein. It catalyzes the reduction of two molecules of cytochrome b5 using NADH as the electron donor. Multidimensional plasticity contributes to rapid acclimation to environmental challenges during biological invasions (Huang et al. 2023), and thus, complex plastic mechanisms allow adaptation to environmental changes.
Example: Cyb5r3 of Homo sapiens
Substrates: NADH
Protein: CYB5R3 (P00387) - NADH-cytochrome b5 reductase 3 - Homo sapiens (Human) - Cytoplasm

5.B.1.3.1  CDP-6-deoxy-delta-3,4-glucoseen reductase (Han et al. 1990).
Example: CDP-6-deoxy-delta-3,4-glucoseen reductase of Yersinia pseudotuberculosis [Proteobacteria]
Substrates: electron
Protein: ascD (Q66DP5) - CDP-6-deoxy-L-threo-D-glycero-4-hexulose-3-dehydrase reductase - Yersinia pseudotuberculosis serotype I (strain IP32953) - 1 TMS

5.B.1.3.2  Phenol hydroxylase (Yu et al. 2011).
Example: Phenol hydroxylase of Acinetobacter calcoaceticus [Proteobacteria]
Substrates: electron
Protein: mphP (Q7WTJ2) - Phenol hydroxylase P5 protein - Acinetobacter pittii (strain PHEA-2)

5.B.1.3.3  Uncharacterized protein of 249 aas and possibly 4 TMSs in a 1 + 2 + 1 TMS arrangement.
Example: UP of Parcubacteria group bacterium GW2011_GWA2_38_13b (groundwater metagenome)
Protein: OWK27368.1 - hypothetical protein US76_04005 - Parcubacteria group bacterium GW2011_GWA2_38_13b - 4 TMS

5.B.1.3.4  
Protein: KAL6783162.1

5.B.1.4.1  Ferric reductase/oxidase, FRO1
Example: FRO1 of Arabidopsis thaliana [Plants]
Substrates: electron
Protein: FRO8 (Q9FGS9) - Ferric reduction oxidase 8, mitochondrial - Arabidopsis thaliana (Mouse-ear cress) - 12 TMS - Membrane / Multi-pass membrane protein
PMIDs: 10718197
Pfam: PF08022, PF01794, PF08030

5.B.1.4.2  Iron chelate reductase, Fox1 (La Fontaine et al., 2002)
Example: Fox1 of Chlamydomonas reinhardtii (ABM66085) [Algae]
Substrates: electron
Protein: A2I2U7 - Putative ferric chelate reductase - Chlamydomonas reinhardtii - 11 TMS - Membrane / Multi-pass membrane protein
PMIDs: 17660359, 17932292
Pfam: PF08022, PF01794, PF08030

5.B.1.4.3  Fro1, ferric chelate reductase (Enomoto et al., 2007).
Example: Fro1 of Lycopersicon esculentum (Q6EMC0) [Plants]
Substrates: electron
Protein: FRO1 (Q6EMC0) - FRO1 - Solanum lycopersicum (Tomato) (Lycopersicon esculentum) - 10 TMS - Secreted
PMIDs: 15159639
Pfam: PF08022, PF01794, PF08030

5.B.1.4.4  Ferric reduction oxidase 2, Fro2 or Frd1, of 725 aas. Flavocytochrome that transfers electrons across the plasma membrane to reduce ferric iron chelates and form soluble ferrous iron in the rhizosphere. May be involved in the delivery of iron to developing pollen grains. Acts also as a copper-chelate reductase. Involved in glycine betaine-mediated chilling tolerance and reactive oxygen species accumulation (Robinson et al. 1999; Wu et al. 2005; Connolly et al. 2003; Einset et al. 2008).
Example: Fro2 of Arabidopsis thaliana (Mouse-ear cress)
Substrates: electron
Protein: FRO2 (P92949) - Ferric reduction oxidase 2 - Arabidopsis thaliana (Mouse-ear cress) - 10 TMS - Cell membrane / Multi-pass membrane protein

5.B.1.5.1  Plasma membrane Fe3+ and Cu2+ reductase, Fre1 (transfers electrons from NADPH in the cytoplasm to Fe3+ and Cu2+ in the extracellular millieu) (Rees and Thiele, 2007). Thus, it, as well as Fre2 (TC# 5.B.1.7.2), mediate the reductive uptake of Fe3+-salts and Fe3+ bound to catecholate or hydroxamate siderophores. Fe3+ is reduced to Fe2+, which then dissociates from the siderophore and can be imported by the high-affinity Fe2+ transport complex in the plasma membrane. Also participates in Cu2+ reduction and Cu+ uptake (Dancis et al. 1992; Hassett and Kosman 1995; Lesuisse et al. 1996; Georgatsou et al. 1997; Shi et al. 2003).
Example: Fre1 of Saccharomyces cerevisiae (P32791) [Yeast]
Substrates: electron
Protein: FRE1 (P32791) - Ferric/cupric reductase transmembrane component 1 - Saccharomyces cerevisiae (strain ATCC 204508 / S288c) (Baker's yeast) - 9 TMS - Cell membrane / Multi-pass membrane protein
PMIDs: 1570306, 9169871, 1431884, 7720713, 7814363, 8662826, 8662973, 8940093, 9153234, 9200812, 9726978, 10341420, 11120744, 12954629, 14562106, 15288128, 16000801, 16024809, 17507646
Pfam: PF08022, PF01794, PF08030

5.B.1.5.2  Vacuolar Fe3+ and Cu2+ reductase, Fre6 (transfers electrons from NADPH in the cytoplasm to Cu2+ in the vacuole) (Rees and Thiele, 2007).
Example: Fre6 of Saccharomyces cerevisiae (Q12473) [Yeast]
Substrates: electron
Protein: FRE6 (Q12473) - Ferric reductase transmembrane component 6 - Saccharomyces cerevisiae (strain ATCC 204508 / S288c) (Baker's yeast) - 8 TMS - Vacuole membrane / Multi-pass membrane protein
PMIDs: 9169871, 9726978, 10341420, 14562095, 16024809, 16847258, 17553781, 17681937
Pfam: PF08022, PF01794, PF08030

5.B.1.5.3  Fre2 Fe3+/Cu2+ oxidoreductase of 711 aas; similar in catalytic function to Fre1 (TC# 5.B.1.5.1), but induced only by Fe3+, not Cu2+ (Georgatsou et al. 1997; Yun et al. 2001).
Example: Fre2 of Saccharomyces cerevisiae
Substrates: electron
Protein: FRE2 (P36033) - Ferric/cupric reductase transmembrane component 2 - Saccharomyces cerevisiae (strain ATCC 204508 / S288c) (Baker's yeast) - 8 TMS - Cell membrane / Multi-pass membrane protein

5.B.1.5.4  Ferric reductase, FreB of 582 aas and 7 TMSs (Rehman et al. 2017).
Example: FreB of Verticillium dahliae (Verticillium wilt)
Substrates: iron(3+)
Protein: FREB (G2X8Y4) - Ferric/cupric reductase transmembrane component B - Verticillium dahliae (strain VdLs.17 / ATCC MYA-4575 / FGSC 10137) (Verticillium wilt) - 7 TMS

5.B.1.5.5  Frp1 of 564 aas and 10 TMSs. Metalloreductase responsible for reducing extracellular iron and copper prior to import (By similarity). Catalyzes the reductive uptake of Fe3+-salts and Fe3+ bound to catecholate or hydroxamate siderophores. Fe3+ is reduced to Fe2+, which then dissociates from the siderophore and can be imported by the high-affinity Fe2+ transport complex in the plasma membrane. It may also participate in Cu2+ reduction and Cu+ uptake. Frp1 harbors a ferric reductase domain with three-candidate heme-binding ligands (Ahmad et al. 2022).
Example: Frp1 of Schizosaccharomyces pombe (Fission yeast)
Substrates: iron cation, copper cation
Protein: frp1 (Q04800) - Ferric reductase transmembrane component 1 - Schizosaccharomyces pombe (strain 972 / ATCC 24843) (Fission yeast) - 10 TMS - Cell membrane / Multi-pass membrane protein

5.B.1.5.6  Frp2 of 564 aas and up to 11 TMSs, ferric/cupric reductase transmembrane component 2. It probably functions as does Frp1 (TC# 5.B.1.5.5) (Ahmad et al. 2022).
Example: Frp2 of Schizosaccharomyces pombe (Fission yeast)
Substrates: iron cation, copper cation
Protein: frp2 (O94727) - Ferric/cupric reductase transmembrane component 2 - Schizosaccharomyces pombe (strain 972 / ATCC 24843) (Fission yeast) - 8 TMS - Cell membrane / Multi-pass membrane protein

5.B.1.6.1  
Substrates: electron